# CCNA2
Type: protein
Organism: Homo sapiens
Identifier: P20248
Protein name: Cyclin-A2

Curated causal relations that act on it:
- NEK5 (Serine/threonine-protein kinase Nek5) up-regulates the activity of CCNA2 by binding.
  Evidence (PMID 30675923; Homo sapiens, MDA-MB-231 cell): NEK5 promotes breast cancer cell proliferation through up-regulation of Cyclin A2
- CDC25A (M-phase inducer phosphatase 1) up-regulates the activity of CCNA2 by dephosphorylation.
  Evidence (PMID 16682204; Homo sapiens): Cdc25A dephosphorylates and activates CyclinE–Cdk2, CyclinA–Cdk2 and CyclinB–Cdk1, whereas Cdc25B and Cdc25C primarily target CyclinB–Cdk1 [4,5] .
- USP37 (Ubiquitin carboxyl-terminal hydrolase 37) stabilizes CCNA2 by deubiquitination.
  Evidence (PMID 21596315; Homo sapiens, HEK-293 cell): USP37 Binds, Deubiquitinates, and Stabilizes Cyclin A
- CDK2 (Cyclin-dependent kinase 2) up-regulates CCNA2 by phosphorylation at Ser154 (PMDGSFEsPHTMDMS).
  Evidence (PMID 10652300; Homo sapiens): Here we present evidence from in vitro and in vivo assay systems that the degradation of human cyclin a can be inhibited by kinase-inactive mutants of cdk2 and cdc2cdk2 can phosphorylate cyclin a on ser-154
- HMGA2 (High mobility group protein HMGI-C) increases the expression of CCNA2 by transcriptional regulation (indirect).
  Evidence (PMID 14645522; Homo sapiens): Transcriptional activation of the cyclin a gene by the architectural transcription factor hmga2
- MYC (Myc proto-oncogene protein) increases the expression of CCNA2 by transcriptional regulation (indirect).
  Evidence (PMID 12835716; Homo sapiens, leukemia cell): These results suggest that e2f1 and cyclin a2 may be induced by c-myc to mediate the onset of mammary cancer, whereas overexpression of cyclins d1 and e may occur later to facilitate tumor progression.
- YAP/TAZ (protein family) increases the expression of CCNA2 by transcriptional regulation (indirect).
  Evidence (PMID 30224758): By gene expression, exogenous YAP turns on its targets, but not in cells treated with JQ1 or depleted of BET-proteins (Fig. 3b and Supplementary Fig. 3e), indicating that BRD4 operates downstream of YAP/TAZ.
- YAP1 (Transcriptional coactivator YAP1) increases the expression of CCNA2 by transcriptional regulation (indirect).
  Evidence (PMID 30224758; MCF-10A cell): By gene expression, exogenous YAP turns on its targets, but not in cells treated with JQ1 or depleted of BET-proteins (Fig. 3b and Supplementary Fig. 3e), indicating that BRD4 operates downstream of YAP/TAZ.
- SMARCB1 (SWI/SNF-related matrix-associated actin-dependent regulator of chromatin subfamily B member 1) down-regulates CCNA2 (indirect).
  Evidence (PMID 12226744; Homo sapiens): We show that the ectopic expression of wild-type hsnf5/ini1, but not that of truncated versions, leads to a cell cycle arrest by inhibiting the entry into s phase of mrt cells. This g1 arrest is associated with down-regulation of a subset of e2f targets including cyclin a, e2f1 and cdc6.
- 4-(2,6-dichlorobenzamido)-N-(piperidin-4-yl)-pyrazole-3-carboxamide (chemical) down-regulates CCNA2 by chemical inhibition.
  Evidence (Other; Homo sapiens; Selleck)
- 4-[[5-amino-1-[(2,6-difluorophenyl)-oxomethyl]-1,2,4-triazol-3-yl]amino]benzenesulfonamide (chemical) down-regulates CCNA2 by chemical inhibition.
  Evidence (Other; Homo sapiens; Selleck)
- PHA-848125 (chemical) down-regulates CCNA2 by chemical inhibition.
  Evidence (Other; Homo sapiens; Selleck)
- seliciclib (chemical) down-regulates CCNA2 by chemical inhibition.
  Evidence (Other; Homo sapiens; Selleck)
- TGFB1 (Transforming growth factor beta-1 proprotein) represses the expression of CCNA2 by transcriptional regulation (indirect).
  Evidence (PMID 7592630; Homo sapiens): Expression of one of these components, cyclin a, is inhibited by tgf-beta treatment. We have identified a 760-base pair fragment of the human cyclin a gene promoter that is sufficient to confer tgf-beta responsiveness.
- APC-c (complex: CDC27, CDC16, CDC26, ANAPC13, ANAPC1, ANAPC11, CDC23, ANAPC7, ANAPC5, ANAPC4, ANAPC2, ANAPC10) destabilizes CCNA2 by ubiquitination.
  Evidence (PMID 21596315): Complexed with the activator proteins CDC20 or CDH1 (Fang et al., 1998, Visintin et al., 1997), the APC/C recognizes, ubiquitinates, and targets for proteasomal degradation a multitude of cell cycle regulators containing KEN or D box degrons, including securin, cyclin A, and cyclin B.